MNXR185798: germacrene A acid 8-hydroxylase

Reaction: 8beta-hydroxygermacra-1(10),4,11(13)-trien-12-oate (MNXM147885) + Flavin (MNXM729101) + H2O (WATER) = germacra-1(10),4,11(13)-trien-12-oate (MNXM1830) + Reduced flavin (MNXM728242) + O2 (MNXM735438)
Not balanced or not checked.
Compounds:
- 8beta-hydroxygermacra-1(10),4,11(13)-trien-12-oate (MNXM147885; chebi:142464), C15H21O3, charge -1, SMILES C=C(C(=O)[O-])[C@H]1C/C=C(\C)CC/C=C(\C)C[C@H]1O
- Flavin (MNXM729101; seedM:cpd11630), C12H9N4O2*, charge 0, SMILES [*]N1C2=CC(C)=C(C)C=C2N=C2C(=O)NC(=O)N=C21
- H2O (WATER; mnx:WATER), H2O, charge 0, SMILES [H]O[H]
- germacra-1(10),4,11(13)-trien-12-oate (MNXM1830; chebi:61301), C15H21O2, charge -1, SMILES C=C(C(=O)[O-])[C@H]1C/C=C(\C)CC/C=C(\C)CC1
- Reduced flavin (MNXM728242; seedM:cpd21035), C12H11N4O2*, charge 0, SMILES [*]N1C2=CC(C)=C(C)C=C2NC2C(=O)NC(=O)N=C21
- O2 (MNXM735438; chebi:15379), O2, charge 0, SMILES O=O

The same reaction in each source database:
- ModelSEED rxn44568 (germacrene A acid 8-hydroxylase): O2 + Germacrene A acid + Reduced flavin = H2O + H+ + Flavin + 8beta-hydroxy germacrene A acid
